Reaction: (7Z)-pentadec-7-ene (MNXM100638) + CO2 (MNXM13) = 3-hexyl-4-septyloxetan-2-one (MNXM818416)
Mass and charge balanced.

The same reaction in each source database:
- MetaCyc: 3-hexyl-4-septyloxetan-2-one => (7Z)-pentadec-7-ene + CO2
- ModelSEED: 3-hexyl-4-septyloxetan-2-one = CO2 + (7Z)-pentadec-7-ene

Names: cis-3-alkyl-4-alkyloxetan-2-one decarboxylase
EC numbers: 4.1.1.114 (cis-3-alkyl-4-alkyloxetan-2-one decarboxylase)
Source identifiers: MetaCyc RXN-18577, ModelSEED rxn46749
MetaNetX MNXR187048
